A compound

Properties
Formula: C5H12O12P3R

Name of this compound: 2'-Deoxyribonucleoside triphosphate
KEGG compound C04283

Comment
Generic compound in reaction hierarchy

Cross-references
PubChem:
ChEBI:
